Organism: Xanthomonas oryzae pv. oryzae (strain PXO99A)

Sub-pathway: N-formimidoyl-L-glutamate from L-histidine
Step 3 of 3: Imidazolonepropionase, gene hutI (PXO_00726), UniProt B2SJI1, EC 3.5.2.7
  4-imidazolone-5-propanoate + H2O = N-formimidoyl-L-glutamate [RHEA:23660]
  Cofactors: Zn(2+), Fe(3+)
  Location: Cytoplasm
  Function: Catalyzes the hydrolytic cleavage of the carbon-nitrogen bond in imidazolone-5-propanoate to yield N-formimidoyl-L-glutamate. It is the third step in the universal histidine degradation pathway.
  Evidence for the pathway: by sequence model

Pathway: L-histidine degradation into L-glutamate (amino-acid degradation) in Xanthomonas oryzae pv. oryzae (strain PXO99A).
